MNXR134037: reaction in the MetaNetX namespace

Reaction: succinyl-CoA + D-valine = N-Succinyl-D-valine + CoA
Not balanced or not checked.
Compounds:
- succinyl-CoA (MNXM1104774; chebi:57292), C25H35N7O19P3S, charge -5, SMILES CC(C)(COP(=O)([O-])OP(=O)([O-])OC[C@H]1O[C@@H](N2C=NC3=C2N=CN=C3N)[C@H](O)[C@@H]1OP(=O)([O-])[O-])[C@@H](O)C(=O)NCCC(=O)NCCSC(=O)CCC(=O)[O-]
- D-valine (MNXM8512; chebi:74338), C5H11NO2, charge 0, SMILES CC(C)[C@@H]([NH3+])C(=O)[O-]
- N-Succinyl-D-valine (MNXM164973; sabiorkM:24617), C9H13NO4, charge 0, SMILES CC(C)[C@H](C(=O)O)N1C(=O)CCC1=O
- CoA (MNXM727276; chebi:57287), C21H32N7O16P3S, charge -4, SMILES CC(C)(COP(=O)([O-])OP(=O)([O-])OC[C@H]1O[C@@H](N2C=NC3=C2N=CN=C3N)[C@H](O)[C@@H]1OP(=O)([O-])[O-])[C@@H](O)C(=O)NCCC(=O)NCCS
EC numbers: 2.3.1

The same reaction in each source database:
- SABIO-RK 9829: Succinyl-CoA + D-Valine = Coenzyme A + N-Succinyl-D-valine
